MNXR178454: RXN0-5377.c

Reaction: UDP-alpha-D-galactose (MNXM1104754) + UDP-alpha-D-glucuronate (MNXM1104890) + UDP-alpha-D-glucose (MNXM1364019) + GDP-L-fucose (MNXM1364175) = colanic acid (MNXM11146)
Not balanced or not checked.
Compounds:
- UDP-alpha-D-galactose (MNXM1104754; chebi:66914), C15H22N2O17P2, charge -2, SMILES O=C1C=CN([C@@H]2O[C@H](COP(=O)([O-])OP(=O)([O-])O[C@H]3O[C@H](CO)[C@H](O)[C@H](O)[C@H]3O)[C@@H](O)[C@H]2O)C(=O)N1
- UDP-alpha-D-glucuronate (MNXM1104890; chebi:58052), C15H19N2O18P2, charge -3, SMILES O=C1C=CN([C@@H]2O[C@H](COP(=O)([O-])OP(=O)([O-])O[C@H]3O[C@H](C(=O)[O-])[C@@H](O)[C@H](O)[C@H]3O)[C@@H](O)[C@H]2O)C(=O)N1
- UDP-alpha-D-glucose (MNXM1364019; chebi:58885), C15H22N2O17P2, charge -2, SMILES O=C1C=CN([C@@H]2O[C@H](COP(=O)([O-])OP(=O)([O-])O[C@H]3O[C@H](CO)[C@@H](O)[C@H](O)[C@H]3O)[C@@H](O)[C@H]2O)C(=O)N1
- GDP-L-fucose (MNXM1364175; chebi:17009), C16H25N5O15P2, charge 0, SMILES C[C@@H]1OC(OP(=O)(O)OP(=O)(O)OC[C@H]2O[C@@H](N3C=NC4=C3N=C(N)NC4=O)[C@H](O)[C@@H]2O)[C@@H](O)[C@H](O)[C@@H]1O
- colanic acid (MNXM11146; chebi:60963)

The same reaction in each source database:
- ModelSEED rxn28712 (RXN0-5377.c): UDP-galactose + UDPglucuronate + GUANOSINE_DIPHOSPHATE_FUCOSE + UDP-GLUCOSE = colanic acid
